A KEGG ortholog group

Reactions catalysed
- (3S)-Citryl-CoA <=> Acetyl-CoA + Oxaloacetate (R00354)

Pathways
- Carbon fixation pathways in prokaryotes (map00720)
- Metabolic pathways (map01100)
- Microbial metabolism in diverse environments (map01120)
- Carbon metabolism (map01200)

Modules
- Reductive citrate cycle (Arnon-Buchanan cycle) (M00173)

Functional classification
- Enzymes > 4. Lyases > 4.1  Carbon-carbon lyases > 4.1.3  Oxo-acid-lyases > 4.1.3.34  this ortholog

Name of this ortholog: citryl-CoA lyase
KEGG ortholog K15234
Symbol: ccl
EC: 4.1.3.34

Cross-references
- GO: 0008816

References
- Aoshima M et al. A novel enzyme, citryl-CoA lyase, catalysing the second step of the citrate cleavage reaction in Hydrogenobacter thermophilus TK-6. Mol Microbiol 52:763-70 (2004) doi:10.1111/j.1365-2958.2004.04010.x
